Itga4 (MGI:MGI:96603)
Organism: Mus musculus
Type: Gene Ontology causal activity model

Annotated activities:
- Itga4 has fibronectin binding [mutant phenotype: PMID 8145052]
- Itga4 acts causally upstream of or within leukocyte cell-cell adhesion [mutant phenotype: PMID 8562500]
- Itga4 acts causally upstream of or within T cell migration (occurs in alimentary system lamina propria) [mutant phenotype: PMID 23661644]
- Itga4 acts causally upstream of or within face development (results in development of embryo) [mutant phenotype: PMID 7539359]
- Itga4 acts causally upstream of or within cell migration (occurs in cardiovascular system; results in movement of pericyte) [mutant phenotype: PMID 16529735]
- Itga4 acts causally upstream of or within cell migration (occurs in cardiovascular system; results in movement of vascular associated smooth muscle cell) [mutant phenotype: PMID 16529735]
- Itga4 acts causally upstream of or within cell migration [mutant phenotype: PMID 12021259]
- Itga4 acts causally upstream of or within heart development (results in development of visceral pericardium) [mutant phenotype: PMID 7539359]
- Itga4 acts causally upstream of or within T cell migration (occurs in large intestine) [mutant phenotype: PMID 23661644]
- Itga4 acts causally upstream of or within chorio-allantoic fusion [mutant phenotype: PMID 7539359]
- Itga4 acts causally upstream of or within cell adhesion [mutant phenotype: PMID 12021259]
- Itga4 acts causally upstream of or within heart development [mutant phenotype: PMID 12021259]
- Itga4 acts causally upstream of or within blood vessel remodeling [mutant phenotype: PMID 16529735]
- Itga4 acts causally upstream of or within heterophilic cell-cell adhesion [mutant phenotype: PMID 8145052]
Other statements:
- Itga4 (located in cell-cell junction (part of chondrocranium cartilage condensation)) [direct assay: PMID 23610556]
- Itga4 (located in external side of plasma membrane (part of monocyte)) [direct assay: PMID 8557754]
- Itga4 (located in external side of plasma membrane) [direct assay: PMID 7539359]